Regulon: Zur regulon
Species: Leifsonia xyli subsp. xyli str. CTCB07
Database: RegPrecise 3
Biological process: Zinc homeostasis
Effector: Zinc ion, (Zn2+)
Regulator family: FUR
Regulator locus tag: Lxx25010
Regulog: Zur - Micrococcineae
Regulator type: Transcription factor
Regulation mode: repressor
Size: 5 genes in 2 operons
Method: comparative genomics reconstruction; positions are relative to the first gene's start codon

Regulated operons:
Operon rpmJ2
  Site: TAATGATAATCTTTCTCAGTA at -34 (score 5.6)
  rpmJ2 (Lxx20595): LSU ribosomal protein L36p
Operon znuA-znuC-znuB-zur
  Site: TTTTGACAATCATTATCAACA at -86 (score 5.4)
  znuA (Lxx25040): Zinc ABC transporter, periplasmic-binding protein ZnuA
  znuC (Lxx25025): Zinc ABC transporter, ATP-binding protein ZnuC
  znuB (Lxx25020): Zinc ABC transporter, inner membrane permease protein ZnuB
  zur (Lxx25010): Zinc homeostasis transcriptional regulator Zur, Fur family
